Pathway: IMP biosynthesis via salvage pathway
Organism: Streptococcus thermophilus (strain ATCC BAA-250 / LMG 18311)

Class: Purine metabolism

Sub-pathway: IMP from hypoxanthine
Step 1 of 1: Hypoxanthine-guanine phosphoribosyltransferase, gene hpt (stu0011), UniProt Q5M6K8, EC 2.4.2.8
  hypoxanthine + 5-phospho-alpha-D-ribose 1-diphosphate => IMP + diphosphate [RHEA:17973]
  guanine + 5-phospho-alpha-D-ribose 1-diphosphate => GMP + diphosphate [RHEA:25424]
  Cofactors: Mg(2+)
  Location: Cytoplasm
  Function: Purine salvage pathway enzyme that catalyzes the transfer of the ribosyl-5-phosphate group from 5-phospho-alpha-D-ribose 1-diphosphate (PRPP) to the N9 position of the 6-oxopurines hypoxanthine and guanine to form the corresponding ribonucleotides IMP (inosine 5'-monophosphate) and GMP (guanosine 5'-monophosphate), with the release of PPi.
  Evidence for the pathway: by similarity
